# ABRA (actin binding Rho activating protein)

Organism: Homo sapiens
Source: CollecTRI2
Regulator class: candidate transcription cofactor
Content: signed links from curated resources and from text mining of abstracts (ExTRI2); counts in brackets are statements of an increase or a decrease

Activated targets (7):
- ACTA1 (actin alpha 1, skeletal muscle): ExTRI2; PMID 33509264
- CKMT2 (creatine kinase, mitochondrial 2): ExTRI2; PMID 23720020
- CPT1B (carnitine palmitoyltransferase 1B): ExTRI2 (3 up, 0 down); PMID 21486805, 23720020
- CTNNB1 (catenin beta 1): ExTRI2; PMID 28807051
- EGR1 (early growth response 1): ExTRI2; PMID 28068629
- PPARGC1A (PPARG coactivator 1 alpha): ExTRI2; PMID 23720020
- SRF (serum response factor): ExTRI2 (8 up, 0 down); PMID 11983702, 23720020, 17194709, 15798203, 24557714, 19255118, 28068629, 23525673 and 2 more

Repressed targets (2):
- NOS3 (nitric oxide synthase 3): ExTRI2; PMID 28807051
- BCL2 (BCL2 apoptosis regulator): ExTRI2; PMID 18066098

Targets with no sign in the literature, given a positive sign by the database's default rules (2):
- ESRRA (estrogen related receptor alpha): ExTRI2; PMID 23720020
- RHOA (ras homolog family member A): ExTRI2; PMID 19255118
